Lipotoxic Proximal Tubular Injury: A Primary Event in Diabetic Kidney Disease
Lipotoxic Proximal Tubular Injury: A Primary Event in Diabetic Kidney Disease. Hua Wang, et al. Front Med (Lausanne). 2021;8:751529. PMC8573085, F1

Lipid metabolism in renal tubules and the regulation mechanism in diabetes mellitus. Tubules mainly utilize the metabolism of FAs as an energy source, and the metabolism of FAs includes catabolism and anabolism. FAs entering the renal tubules mainly come from the blood circulation. Initially, FAs are esterified in the form of VLDL and CM-TAG; then, esterified FAs are catabolized by LPL to release FAs. Extracellular FAs enter the cell by autonomous diffusion or transporters as CD36 and FABP. FAs into the cell are activated by ACS to fatty acyl-CoA, and then part of fatty acyl-CoA enters the mitochondria via CPT-1 and CPT-2 for catabolism to produce acetyl-CoA, which enters TCA to produce ATP required by the kidney; and excess fatty acyl-CoA enters the anabolic pathway to generate TAG. In addition, the product of FAO acetyl-CoA can also be transported out of mitochondria by CACT and converted to malonyl-CoA by ACC, and malonyl-CoA resynthesizes new FAs by FAS. In diabetes and high glucose conditions, the proteins are high- or down regulated in the uptake, metabolism and synthesis of FAs, which are marked in red color.

Automatic matches of the figure's words to Homo sapiens gene names (unchecked): LPL, FAS, CD36, PPARA
Automatic matches of the figure's words to Mus musculus gene names (unchecked): Cm, Tag, Lpl, Fas, Cd36, Ppara, Cpt2
